MNXR157733: Galactolipid galactosyltransferase(18:1(9Z)/16:3(6Z,9Z,12Z))

Reaction: 1,2-Diacyl-sn-glycerol(14:0/16:2(9Z,12Z)) + Digalactosyl-diacylglycerol(18:1(9Z)/16:3(6Z,9Z,12Z)) = 1,2-Diacyl-3-O-galactosyl-sn-glycerol(14:0/16:2(9Z,12Z)) + 1,2-Diacyl-3-O-galactosyl-sn-glycerol(18:1(9Z)/16:3(6Z,9Z,12Z))
Not balanced or not checked.
Compounds:
- 1,2-Diacyl-sn-glycerol(14:0/16:2(9Z,12Z)) (MNXM1091500; biggM:12dgr140162n4)
- Digalactosyl-diacylglycerol(18:1(9Z)/16:3(6Z,9Z,12Z)) (MNXM1092842; biggM:dgdg1819Z163n4)
- 1,2-Diacyl-3-O-galactosyl-sn-glycerol(14:0/16:2(9Z,12Z)) (MNXM1093364; biggM:mgdg140162n4)
- 1,2-Diacyl-3-O-galactosyl-sn-glycerol(18:1(9Z)/16:3(6Z,9Z,12Z)) (MNXM1093375; biggM:mgdg1819Z163n4)

The same reaction in each source database:
- BiGG GGGT_OLE_HDTE_9_h (Galactolipid galactosyltransferase(18:1(9Z)/16:3(6Z,9Z,12Z))): Digalactosyl-diacylglycerol(18:1(9Z)/16:3(6Z,9Z,12Z)) + 1,2-Diacyl-sn-glycerol(14:0/16:2(9Z,12Z)) = 1,2-Diacyl-3-O-galactosyl-sn-glycerol(14:0/16:2(9Z,12Z)) + 1,2-Diacyl-3-O-galactosyl-sn-glycerol(18:1(9Z)/16:3(6Z,9Z,12Z))
